L-arabinose degradation via L-ribulose in Levilactobacillus brevis (strain ATCC 367 / BCRC 12310 / CIP 105137 / JCM 1170 / LMG 11437 / NCIMB 947 / NCTC 947) (Lactobacillus brevis)

Class: Carbohydrate degradation

Sub-pathway: D-xylulose 5-phosphate from L-arabinose (bacterial route)
Step 1 of 3: L-arabinose isomerase, gene araA (LVIS_1740), UniProt Q03PR5, EC 5.3.1.4
  beta-L-arabinopyranose = L-ribulose [RHEA:14821]
  Cofactors: Mn(2+)
  Evidence for the pathway: by sequence model
